Caption: The potential mechanism of arginine on the TOR signaling pathway of abalone H. discus hannai in the present study. Arginine activates TOR through SLC38A9, and then the phosphorylation of S6 and 4EBP and the expression of s6k and eif4e were activated to promote protein synthesis. The unidentified proteins in abalone are shown in grey.
Paper: Arginine Regulates TOR Signaling Pathway through SLC38A9 in Abalone Haliotis discus hannai. Yue Liu, et al. Cells. 2021 Oct;10(10):2552. PMC8534056, F9
Pathway figure: Arginine Regulates TOR Signaling Pathway through SLC38A9 in Abalone Haliotis discus hannai
